Necroptotic signaling pathway exemplified by tumor necrosis factor alpha (TNFA)-mediated activation of tumor necrosis factor receptor (TNFR)1
Non-Apoptotic Cell Death Signaling Pathways in Melanoma. Mariusz L. Hartman. Int J Mol Sci. 2020 Apr;21(8):2980. PMC7215321, F3

Necroptotic signaling pathway exemplified by tumor necrosis factor alpha (TNF-α)-mediated activation of tumor necrosis factor receptor (TNFR)1. Activated TNFR1 forms a multi-protein complex I that transmit either pro-survival response (NF-κB activation) or cell death response, which is mediated by cylindromatosis (CYLD)-dependent deubiquitylation of receptor-interacting protein kinase 1 (RIPK1). Complexes-IIa/b are formed when the activation of caspase-8 can proceed apoptosis. Upon inhibition of caspase-8, complex IIc (necrosome) mediates activation of mixed lineage kinase domain-like (MLKL) by phosphorylation at Ser358 that results in pore formation in the plasma membrane and Ca2+ influx. Compounds that inhibit necroptosis, including necrostatin-1 (Nec-1), necrostatin-1s (Nec-1s), and necrosulfonamide (NSA) are shown in orange background.

Possible Homo sapiens genes, matched automatically to the figure's text: TRADD, CYLD, FADD, RIPK1, RIPK3, MLKL
